Equation: cephalosporin C + H2O = deacetylcephalosporin C + acetate + H(+)
Left side:
- cephalosporin C [cephalosporin C(1−)]: CHEBI:57511; formula C16H20N3O8S, charge -1; SMILES CC(=O)OCC1=C(C(=O)[O-])N2C(=O)[C@@H](NC(=O)CCC[C@@H]([NH3+])C(=O)[O-])[C@H]2SC1
- H2O [water]: CHEBI:15377; formula H2O, charge 0; SMILES O
Right side:
- deacetylcephalosporin C [deacetylcephalosporin C(1−)]: CHEBI:58366; formula C14H18N3O7S, charge -1; SMILES [NH3+][C@H](CCCC(=O)N[C@@H]1C(=O)N2C(C(=O)[O-])=C(CO)CS[C@H]12)C(=O)[O-]
- acetate: CHEBI:30089; formula C2H3O2, charge -1; SMILES CC(=O)[O-]
- H(+) [hydron]: CHEBI:15378; formula H, charge 1; SMILES [H+]
Reaction SMILES (left to right): [H][C@]12SCC(COC(C)=O)=C(C(=O)[O-])N1C(=O)[C@H]2NC(=O)CCC[C@@H]([NH3+])C(=O)[O-].[H]O[H]>>[H][C@]12SCC(CO)=C(C(=O)[O-])N1C(=O)[C@H]2NC(=O)CCC[C@@H]([NH3+])C(=O)[O-].CC(=O)[O-].[H+]
Status: approved, chemically balanced.

Enzymes curated in Swiss-Prot (2 proteins, 2 organisms):
- Bacillus subtilis (strain 168): cah (P94388; experimental; PMID:12842474)
- Thermotoga maritima (strain ATCC 43589 / DSM 3109 / JCM 10099 / NBRC 100826 / MSB8): axeA (Q9WXT2; experimental; PMID:21255309, PMID:22411095)

Literature: PMID:12842474, PMID:21255309, PMID:22411095

Enzyme classification: EC 3.1.1.41, cephalosporin-C deacetylase
Gene Ontology function: GO:0047739 cephalosporin-C deacetylase activity
Cross-references: KEGG R03062
Rhea entry RHEA:22596.
